spred1 (ZFIN:ZDB-GENE-040426-2338)
GO-CAM causal activity model. Organism: Danio rerio.

Annotated activities:
- spred1 acts causally upstream of or within regulation of vascular endothelial growth factor receptor signaling pathway [mutant phenotype: PMID 18694566]
- spred1 acts causally upstream of or within lymph vessel development [genetic interaction: PMID 29550364]
- spred1 acts causally upstream of or within blood vessel morphogenesis [mutant phenotype: PMID 18694566]